Compound: (S)-4-Hydroxymandelate
KEGG compound C03198
Also called: (S)-2-Hydroxy-2-(4-hydroxyphenyl)acetate; L-4-Hydroxymandelate; L-p-Hydroxymandelate

[Properties]
* Formula: C8H8O4
* Exact mass: 168.0423
* Mol weight: 168.15

[Reactions]
* (S)-4-Hydroxymandelate + Oxygen <=> 4-Hydroxybenzaldehyde + Hydrogen peroxide + CO2 (R02673, EC 1.1.3.19)
* (S)-Mandelate + Tetrahydropteridine + Oxygen <=> (S)-4-Hydroxymandelate + 4a-Hydroxy-5,6,7,8-tetrahydropteridine (R03794, EC 1.14.16.6)
* (S)-4-Hydroxymandelate + Acceptor <=> 4-Hydroxyphenylglyoxylate + Reduced acceptor (R04160, EC 1.1.99.31)
* (S)-4-Hydroxymandelate <=> (R)-4-Hydroxymandelate (R04161, EC 5.1.2.2)
* 3-(4-Hydroxyphenyl)pyruvate + Oxygen <=> (S)-4-Hydroxymandelate + CO2 (R06632, EC 1.13.11.46)
* (S)-4-Hydroxymandelate + Oxygen <=> 4-Hydroxyphenylglyoxylate + Hydrogen peroxide (R06633, EC 1.1.3.46)

[Pathways]
* Monobactam biosynthesis (map00261)
* Aminobenzoate degradation (map00627)
* Biosynthesis of vancomycin group antibiotics (map01055)
* Metabolic pathways (map01100)
* Biosynthesis of secondary metabolites (map01110)
* Microbial metabolism in diverse environments (map01120)

[Comment]
* 4-Hydroxymandelate

[Cross-references]
* PubChem: 6075
* PDB-CCD: HHH[PDBj]
* NIKKAJI: J74.174D
